Pathway figure: Toll-Like Receptors in Radiotherapy- and Chemotherapy-Induced Oral Mucositis: A Concise Review
Paper: Roles of Toll-Like Receptors in Radiotherapy- and Chemotherapy-Induced Oral Mucositis: A Concise Review. Ling Ji, et al. Front Cell Infect Microbiol. 2022;12:831387. PMC9201217, F1
Automatic matches of the figure's words to Homo sapiens gene names (unchecked): TNF, HMGB1, MYD88

Caption: Microbial dysbiosis alters molecular pathways in RIOM/CIOM. Chemotherapy and radiotherapy lead to microbiota dysbiosis, after which TLRs can bind to HMGB1 as DAMPs from necrotic and apoptotic cells, as well as bacterial fragment PAMPs. Thus, TLRs upregulate NF-κB through the MyD88 signaling pathway and activate NLRs and proinflammatory reactions including IL-1β, IL-6, and TNF-α, promoting the damage of nucleic acids and the positive feedback of proinflammatory reactions to participate in RIOM/CIOM.
